Organism: Homo sapiens

Subunits:
Double-strand break repair protein MRE11A (MRE11A, UniProt P49959). Component of the MRN complex, which plays a central role in double-strand break (DSB) repair, DNA recombination, maintenance of telomere integrity and meiosis. The complex possesses single-strand endonuclease activity and double-strand- specific 3'-5' exonuclease activity, which are provided by MRE11A. RAD50 may be required to bind DNA ends and hold them in close proximity. This could facilitate searches for short or long regions of sequence homology in the recombining DNA templates, and may also stimulate the activity of DNA ligases and/or restrict the nuclease activity of MRE11A to prevent nucleolytic degradation past a given point. The complex may also be required for DNA damage signaling via activation of the ATM kinase. In telomeres the MRN complex may modulate t-loop formation
Nibrin (NBN, UniProt O60934). Component of the MRE11-RAD50-NBN (MRN complex) which plays a critical role in the cellular response to DNA damage and the maintenance of chromosome integrity. The complex is involved in double-strand break (DSB) repair, DNA recombination, maintenance of telomere integrity, cell cycle checkpoint control and meiosis. The complex possesses single-strand endonuclease activity and double-strand-specific 3'-5' exonuclease activity, which are provided by MRE11A. RAD50 may be required to bind DNA ends and hold them in close proximity. NBN modulate the DNA damage signal sensing by recruiting PI3/PI4-kinase family members ATM, ATR, and probably DNA-PKcs to the DNA damage sites and activating their functions. It can also recruit MRE11 and RAD50 to the proximity of DSBs by an interaction with the histone H2AX. NBN also functions in telomere length maintenance by generating the 3' overhang which serves as a primer for telomerase dependent telomere elongation. NBN is a major player in the control of intra-S-phase checkpoint and there is some evidence that NBN is involved in G1 and G2 checkpoints. The roles of NBS1/MRN encompass DNA damage sensor, signal transducer, and effector, which enable cells to maintain DNA integrity and genomic stability. Forms a complex with RBBP8 to link DNA double-strand break sensing to resection. Enhances AKT1 phosphorylation possibly by association with the mTORC2 complex.
DNA repair protein RAD50 (RAD50, UniProt Q92878), EC 3.6.-.-. Component of the MRN complex, which plays a central role in double-strand break (DSB) repair, DNA recombination, maintenance of telomere integrity and meiosis. The complex possesses single-strand endonuclease activity and double-strand-specific 3'-5' exonuclease activity, which are provided by MRE11A. RAD50 may be required to bind DNA ends and hold them in close proximity. This could facilitate searches for short or long regions of sequence homology in the recombining DNA templates, and may also stimulate the activity of DNA ligases and/or restrict the nuclease activity of MRE11A to prevent nucleolytic degradation past a given point. The complex may also be required for DNA damage signaling via activation of the ATM kinase. In telomeres the MRN complex may modulate t-loop formation.

Enzyme or complex: MRN complex (MRE11-RAD50-NBN complex)